4-amino-1,8-naphthalimide
Mus musculus, Comparative Toxicogenomics Database, MeSH C086538

4-amino-1,8-naphthalimide results in increased phosphorylation of protein:
- Atm, Chek2 (PMID 16556909)

4-amino-1,8-naphthalimide results in decreased activity of protein:
- Parp1 (PMID 16556909)

Interactions in context:
- ATM protein affects the reaction [4-amino-1,8-naphthalimide results in decreased activity of PARP1 protein] (PMID 16556909)
- ATM protein affects the susceptibility to 4-amino-1,8-naphthalimide (PMID 16556909)
- PARP1 protein affects the reaction [4-amino-1,8-naphthalimide results in increased phosphorylation of ATM protein] (PMID 16556909)
- PARP1 protein affects the reaction [4-amino-1,8-naphthalimide results in increased phosphorylation of CHEK2 protein] (PMID 16556909)
- PRKDC protein affects the reaction [4-amino-1,8-naphthalimide results in decreased activity of PARP1 protein] (PMID 16556909)
- PRKDC protein affects the susceptibility to 4-amino-1,8-naphthalimide (PMID 16556909)
- XRCC5 protein affects the susceptibility to 4-amino-1,8-naphthalimide (PMID 16556909)
